Organism: Thermococcus sibiricus (strain DSM 12597 / MM 739)

Sub-pathway: UMP from uracil
Step 1 of 1: Uracil phosphoribosyltransferase, gene upp (TSIB_1240), UniProt C6A3U9, EC 2.4.2.9
  UMP + diphosphate = 5-phospho-alpha-D-ribose 1-diphosphate + uracil [RHEA:13017]
  Cofactors: Mg(2+)
  Regulation: Allosterically activated by GTP.
  Function: Catalyzes the conversion of uracil and 5-phospho-alpha-D-ribose 1-diphosphate (PRPP) to UMP and diphosphate.
  Evidence for the pathway: by sequence model

Pathway: UMP biosynthesis via salvage pathway (pyrimidine metabolism) in Thermococcus sibiricus (strain DSM 12597 / MM 739).
